Putative osmoprotectant uptake system permease protein yehY (yehY, b2130, UniProt P33361)

Organism: Escherichia coli K-12 MG1655
Location: Cell inner membrane; Multi-pass membrane protein
General function: Involved in transporter activity
Specific function: May be part of an ABC transporter complex involved in uptake of osmoprotectant molecules. Probably responsible for the translocation of the substrate across the membrane

Metabolites:
Adenosine triphosphate; ADP; Betaine; Choline; Hydrogen ion; Phosphate; Water

Gene Ontology:
Component: cell part; membrane
Function: transporter activity
Process: establishment of localization; transport

References:
PMID 9278503, PMID 15251200, PMID 15919996, PMID 16738553